# Methylphenidate hydrochloride (JAN/USP)
KEGG drug D01296
Also called: Concerta (TN); Metadate (TN); Quillivant xr (TN); Ritalin (TN)

Properties:
* Formula: C14H19NO2. HCl
* Exact mass: 269.1183
* Mol weight: 269.77

Efficacy:
* Stimulant (central)

Diseases:
* Attention deficit hyperactivity disorder
* Narcolepsy

Targets:
* SLC6A3 (DAT1)
* SLC6A2 (NAT1)

Pathways of the targets:
* Synaptic vesicle cycle (hsa04721)
* Dopaminergic synapse (hsa04728)

Class:
* Neuropsychiatric agent
* DG01971  Agents for narcolepsy

Products:
* METHYLPHENIDATE (KVK-Tech), METHYLPHENIDATE (Sandoz), METHYLPHENIDATE (Sandoz), METHYLPHENIDATE HCL (Patrin Pharma), METHYLPHENIDATE HYDROCHLORIDE (Accord Healthcare), METHYLPHENIDATE HYDROCHLORIDE (Actavis Pharma), METHYLPHENIDATE HYDROCHLORIDE (Actavis Pharma), METHYLPHENIDATE HYDROCHLORIDE (American Health Packaging), METHYLPHENIDATE HYDROCHLORIDE (American Health Packaging), METHYLPHENIDATE HYDROCHLORIDE (Amneal Pharmaceuticals of New York LLC), METHYLPHENIDATE HYDROCHLORIDE (Amneal Pharmaceuticals of New York LLC), METHYLPHENIDATE HYDROCHLORIDE (Ascend Laboratories), METHYLPHENIDATE HYDROCHLORIDE (Ascend Laboratories), METHYLPHENIDATE HYDROCHLORIDE (Ascent Pharmaceuticals), METHYLPHENIDATE HYDROCHLORIDE (Aurolife Pharma), METHYLPHENIDATE HYDROCHLORIDE (Bryant Ranch Prepack), METHYLPHENIDATE HYDROCHLORIDE (Bryant Ranch Prepack), METHYLPHENIDATE HYDROCHLORIDE (Bryant Ranch Prepack), METHYLPHENIDATE HYDROCHLORIDE (Bryant Ranch Prepack), METHYLPHENIDATE HYDROCHLORIDE (Bryant Ranch Prepack), METHYLPHENIDATE HYDROCHLORIDE (Bryant Ranch Prepack), METHYLPHENIDATE HYDROCHLORIDE (Bryant Ranch Prepack), METHYLPHENIDATE HYDROCHLORIDE (Bryant Ranch Prepack), METHYLPHENIDATE HYDROCHLORIDE (Bryant Ranch Prepack), METHYLPHENIDATE HYDROCHLORIDE (Bryant Ranch Prepack), METHYLPHENIDATE HYDROCHLORIDE (Bryant Ranch Prepack), METHYLPHENIDATE HYDROCHLORIDE (Bryant Ranch Prepack), METHYLPHENIDATE HYDROCHLORIDE (Bryant Ranch Prepack), METHYLPHENIDATE HYDROCHLORIDE (Bryant Ranch Prepack), METHYLPHENIDATE HYDROCHLORIDE (Bryant Ranch Prepack), METHYLPHENIDATE HYDROCHLORIDE (Bryant Ranch Prepack), METHYLPHENIDATE HYDROCHLORIDE (Bryant Ranch Prepack), METHYLPHENIDATE HYDROCHLORIDE (Bryant Ranch Prepack), METHYLPHENIDATE HYDROCHLORIDE (Bryant Ranch Prepack), METHYLPHENIDATE HYDROCHLORIDE (Camber Pharmaceutical), METHYLPHENIDATE HYDROCHLORIDE (Camber Pharmaceuticals), METHYLPHENIDATE HYDROCHLORIDE (Camber Pharmaceuticals), METHYLPHENIDATE HYDROCHLORIDE (Cranbury Pharmaceuticals), METHYLPHENIDATE HYDROCHLORIDE (Dr.Reddys Laboratories), METHYLPHENIDATE HYDROCHLORIDE (Eywa Pharma), METHYLPHENIDATE HYDROCHLORIDE (Golden State Medical Supply), METHYLPHENIDATE HYDROCHLORIDE (Golden State Medical Supply), METHYLPHENIDATE HYDROCHLORIDE (Granules Pharmaceuticals), METHYLPHENIDATE HYDROCHLORIDE (Granules Pharmaceuticals), METHYLPHENIDATE HYDROCHLORIDE (KVK-TECH), METHYLPHENIDATE HYDROCHLORIDE (LA) (Dr. Reddy's Laboratories), METHYLPHENIDATE HYDROCHLORIDE (Lannett Company), METHYLPHENIDATE HYDROCHLORIDE (Lannett Company), METHYLPHENIDATE HYDROCHLORIDE (Lupin Pharmaceuticals), METHYLPHENIDATE HYDROCHLORIDE (Lupin Pharmaceuticals), METHYLPHENIDATE HYDROCHLORIDE (Lupin Pharmaceuticals), METHYLPHENIDATE HYDROCHLORIDE (Nivagen Pharmaceuticals), METHYLPHENIDATE HYDROCHLORIDE (Northstar Rx LLC), METHYLPHENIDATE HYDROCHLORIDE (QUAGEN PHARMACEUTICALS LLC), METHYLPHENIDATE HYDROCHLORIDE (Rhodes Pharmaceuticals LLC), METHYLPHENIDATE HYDROCHLORIDE (Rising Pharma Holdings), METHYLPHENIDATE HYDROCHLORIDE (Solco Healthcare US), METHYLPHENIDATE HYDROCHLORIDE (SpecGx LLC), METHYLPHENIDATE HYDROCHLORIDE (SpecGx LLC), METHYLPHENIDATE HYDROCHLORIDE (SpecGx LLC), METHYLPHENIDATE HYDROCHLORIDE (SpecGx LLC), METHYLPHENIDATE HYDROCHLORIDE (Sun Pharmaceutical Industries), METHYLPHENIDATE HYDROCHLORIDE (Sun Pharmaceutical Industries), METHYLPHENIDATE HYDROCHLORIDE (Trigen Laboratories), METHYLPHENIDATE HYDROCHLORIDE (Trigen Laboratories), METHYLPHENIDATE HYDROCHLORIDE (XLCare Pharmaceuticals), METHYLPHENIDATE HYDROCHLORIDE (XLCare Pharmaceuticals), METHYLPHENIDATE HYDROCHLORIDE (XLCare Pharmaceuticals), METHYLPHENIDATE HYDROCHLORIDE CD (Lannett Company), METHYLPHENIDATE HYDROCHLORIDE EXTENDED RELEASE (KVK-Tech)

Classification:
* Anatomical Therapeutic Chemical (ATC) classification > N NERVOUS SYSTEM > N06 PSYCHOANALEPTICS > N06B PSYCHOSTIMULANTS, AGENTS USED FOR ADHD AND NOOTROPICS > N06BA Centrally acting sympathomimetics > N06BA04 Methylphenidate
* USP drug classification > Central Nervous System Agents > Attention Deficit Hyperactivity Disorder Agents, Non-amphetamines > Methylphenidate
* Therapeutic category of drugs in Japan > 1  Agents affecting nervous system and sensory organs > 11  Agents affecting central nervous system > 117  Psychotropics > 1179  Others
* Drug groups > Neuropsychiatric agent > DG01971  Agents for narcolepsy
* Target-based classification of drugs > Transporters > Solute carrier family > SLC6 > SLC6A2 (NAT1)
* Target-based classification of drugs > Transporters > Solute carrier family > SLC6 > SLC6A3 (DAT1)
* New drug approvals in Europe [br08329.html] > European public assessment reports (EPAR) authorised medicine

Comment:
* piperidine derivative
* Therapeutic category: 1179
* ATC code: N06BA04
* Chemical structure group: DG00969
* Product (DG00969): D04999<US> D01296<JP/US>

Cross-references:
* CAS: 298-59-9
* PubChem: 7848359
* ChEBI: 31836
* LigandBox: D01296
* J-GLOBAL: J252.851G
